BCKDK: innate immunity interactions
Curated in InnateDB. Organism: Homo sapiens.

APP physically associates with BCKDK (physical association). protein array, PMID 21832049
BCKDK physically associates with STAT3 (physical association). pull down, epithelial cell, embryonic kidney cell line, PMID 21988832